BDNF and TrkB signaling pathway
Systems Biology of Immunomodulation for Post-Stroke Neuroplasticity: Multimodal Implications of Pharmacotherapy and Neurorehabilitation. Mohammed Aftab Alam, et al. Front Neurol. 2016;7:94. PMC4923163, F3

Text mining of the figure suggests these Homo sapiens genes: BDNF, GRB2, GAB1, PDK1, PTEN
